A drug

Properties
  Formula: C18H21F3N6O2
  Exact mass: 410.1678
  Mol weight: 410.39

Efficacy
  Antineoplastic, Phosphatidylinositol 3-kinase inhibitor

Targets
  PIK3C

Pathways of the targets
  PI3K-Akt signaling pathway (hsa04151)
  Pathways in cancer (hsa05200)

Class
  Antineoplastic
  DG03139  PI3K inhibitor

The drug described above: Buparlisib (USAN/INN)
KEGG drug D10584

Classification
  Drug groups > Antineoplastic > DG03139  PI3K inhibitor > DG01823  Buparlisib
  Target-based classification of drugs > Enzymes > Transferases (EC2) > Phosphotransferase > PIK3C

Comment
  Chemical structure group: DG01823

Cross-references
  CAS: 944396-07-0
  PubChem: 254741546
  PDB-CCD: SD5[PDBj]
